A drug

[Properties]
- Formula: C33H36N2O12
- Exact mass: 652.2268
- Mol weight: 652.64

[Efficacy]
- Antiallergic, Antiasthmatic, Chemical mediator release inhibitor

[Class]
- Anti-allergic agent
- DG01805  Mediator release inhibitor

The drug described above: Cromoglicate lisetil (INN)
KEGG drug D02589

[Classification]
- Anatomical Therapeutic Chemical (ATC) classification > A ALIMENTARY TRACT AND METABOLISM > A07 ANTIDIARRHEALS, INTESTINAL ANTIINFLAMMATORY/ANTIINFECTIVE AGENTS > A07E INTESTINAL ANTIINFLAMMATORY AGENTS > A07EB Antiallergic agents, excl. corticosteroids > A07EB01 Cromoglicic acid
- Anatomical Therapeutic Chemical (ATC) classification > D DERMATOLOGICALS > D11 OTHER DERMATOLOGICAL PREPARATIONS > D11A OTHER DERMATOLOGICAL PREPARATIONS > D11AH Agents for dermatitis, excluding corticosteroids > D11AH03 Cromoglicic acid
- Anatomical Therapeutic Chemical (ATC) classification > R RESPIRATORY SYSTEM > R01 NASAL PREPARATIONS > R01A DECONGESTANTS AND OTHER NASAL PREPARATIONS FOR TOPICAL USE > R01AC Antiallergic agents, excl. corticosteroids > R01AC01 Cromoglicic acid
- Anatomical Therapeutic Chemical (ATC) classification > R RESPIRATORY SYSTEM > R03 DRUGS FOR OBSTRUCTIVE AIRWAY DISEASES > R03B OTHER DRUGS FOR OBSTRUCTIVE AIRWAY DISEASES, INHALANTS > R03BC Antiallergic agents, excl. corticosteroids > R03BC01 Cromoglicic acid
- Anatomical Therapeutic Chemical (ATC) classification > S SENSORY ORGANS > S01 OPHTHALMOLOGICALS > S01G DECONGESTANTS AND ANTIALLERGICS > S01GX Other antiallergics > S01GX01 Cromoglicic acid
- Drug groups > Anti-allergic agent > DG01805  Mediator release inhibitor > DG00098  Cromoglicic acid

[Comment]
- Inhibition of Clc chloride channel
- ATC code: A07EB01 D11AH03 R01AC01 R03BC01 S01GX01
- Chemical structure group: DG00098
- Product (DG00098): D00526<JP/US>

[Cross-references]
- CAS: 110816-79-0
- PubChem: 17396760
- ChEBI: 31438
- LigandBox: D02589
